Organisms with evidence: Escherichia coli str. K-12 substr. MG1655, Metallosphaera sedula, Chloroflexus aurantiacus, Ureibacillus massiliensis, Candida albicans SC5314, Sulfurisphaera tokodaii, Cereibacter sphaeroides, Haloarcula marismortui, Homo sapiens, Rattus norvegicus, Acidianus brierleyi, Propionibacterium freudenreichii subsp. shermanii, Methylorubrum extorquens AM1, Rhodobacter capsulatus, Arabidopsis thaliana, Mycobacterium tuberculosis H37Rv, Flaveria bidentis, Methanothermobacter thermautotrophicus str. Delta H, Zea mays, Parasynechococcus marenigrum WH 8102
Source: MetaCyc
The source copy stores no step order; order and directions below are inferred from shared metabolites.

Reaction steps:
1. 3-oxopropanoate + NADPH + H+ => 3-hydroxypropanoate + NADP+ (EC 1.1.1.298)
   enzyme: malonic semialdehyde reductase [Escherichia coli], encoded by rutE (b1008)
   enzyme: malonic semialdehyde reductase [Escherichia coli], encoded by ydfG (b1539); located in cytosol
   enzyme: malonate semialdehyde reductase [Metallosphaera sedula], encoded by Msed_1993 (A4YI81)
   enzyme: 3-hydroxypropionate:NADP+ oxidoreductase [Chloroflexus aurantiacus], encoded by mcr (A9WIU3)
   enzyme: malonic semialdehyde reductase [Ureibacillus massiliensis], encoded by pydE (A0A0A3J5T1)
   follows step 17
2. 3-hydroxypropanoate + ATP + coenzyme A => 3-hydroxypropanoyl-CoA + AMP + diphosphate (EC 6.2.1.36)
   enzyme: 3-hydroxypropionyl-CoA synthetase [Metallosphaera sedula], encoded by Msed_1456
   enzyme: 3-hydroxypropionate:CoA ligase, gene not recorded (protein propionyl-CoA synthase subunit)
   enzyme: 3-hydroxypropionate:CoA ligase [Chloroflexus aurantiacus], encoded by pcs (Q8VRG6)
3. 3-hydroxypropanoyl-CoA <=> acryloyl-CoA + H2O (EC 4.2.1.116)
   enzyme: 3-hydroxypropionyl-CoA dehydratase, gene not recorded (protein propionyl-CoA synthase subunit)
   enzyme: D-specific acryloyl-CoA hydratase [Candida albicans SC5314], encoded by FOX2 (A0A1D8PJ13); located in peroxisome
   enzyme: 3-hydroxypropionyl-CoA dehydratase [Metallosphaera sedula], encoded by Msed_2001
   enzyme: 3-hydroxypropionyl-CoA dehydratase [Chloroflexus aurantiacus], encoded by pcs (Q8VRG6)
4. acryloyl-CoA + NADPH + H+ => propanoyl-CoA + NADP+ (EC 1.3.1.84)
   enzyme: acrylyl-CoA reductase, gene not recorded (protein propionyl-CoA synthase subunit)
   enzyme: acrylyl-CoA reductase [Sulfolobus tokodaii], encoded by acr (STK_04800); cofactors: Zn2+
   enzyme: acrylyl-CoA reductase [Escherichia coli], encoded by yhdH (b3253); located in cytosol
   enzyme: acrylyl-CoA reductase [Chloroflexus aurantiacus], encoded by pcs (Q8VRG6)
5. ATP + propanoyl-CoA + hydrogencarbonate <=> H+ + (S)-methylmalonyl-CoA + phosphate + ADP (EC 6.4.1.3)
   enzyme: propionyl CoA carboxylase [Metallosphaera sedula], encoded by Msed_1375 (A4YGI1) + Msed_0148 (A4YD23) + Msed_0147 (A4YD22); cofactors: biotin; inhibited by coenzyme A, succinyl-CoA, malonyl-CoA
   enzyme: propionyl-CoA carboxylase [Cereibacter sphaeroides], encoded by pccA (Q3J4D9) + pccB (RHOS4_07730)
   enzyme: propionyl-CoA carboxylase [Haloarcula marismortui], encoded by pccB (Q5UWC0)
   enzyme: propionyl-CoA carboxylase [Chloroflexus aurantiacus], encoded by Caur_3435 (A9WKJ2) + Caur_2034 (A9WEI4)
   enzyme: propionyl-CoA carboxylase [Homo sapiens], encoded by PCCA (P05165); located in mitochondrion
   enzyme: propionyl-CoA carboxylase [Rattus norvegicus], encoded by Pcca (P14882) + Pccb (P07633); cofactors: biotin
   enzyme: propionyl-CoA carboxylase, gene not recorded; inhibited by K+, Na+
   enzyme: propionyl CoA carboxylase [Acidianus brierleyi], encoded by accB (Q877I4) + accC (Q877I5) + pccB (Q877I3); cofactors: biotin
   enzyme: propionyl-CoA carboxylase [Homo sapiens], encoded by PCCB (Q96CX0); located in cytoplasm, mitochondrion
6. (S)-methylmalonyl-CoA <=> (R)-methylmalonyl-CoA (EC 5.1.99.1)
   enzyme: methylmalonyl-CoA epimerase [Chloroflexus aurantiacus], encoded by mcee (A9WGS0)
   enzyme: DL-methylmalonyl-CoA racemase, gene not recorded (protein methylmalonyl-CoA racemase subunit); activated by Co2+, Fe2+, succinyl-CoA (allosteric), Mn2+; inhibited by EDTA, acetyl-CoA, coenzyme A, Cd2+, Cu2+, glutaryl-CoA, malonyl-CoA, Zn2+, octanoyl-CoA, propanoyl-CoA, butanoyl-CoA
   enzyme: methylmalonyl-CoA epimerase [Cereibacter sphaeroides], encoded by epi (B8XVS7); cofactors: Co2+
   enzyme: methylmalonyl-CoA epimerase [Homo sapiens], encoded by MCEE (Q96PE7)
   enzyme: methylmalonyl CoA epimerase [Propionibacterium freudenreichii], encoded by GI:18042134 (Q8VQN0); cofactors: Co2+
   enzyme: methylmalonyl-CoA epimerase [Metallosphaera sedula], encoded by Msed_0639 (A4YEG2); cofactors: Mg2+, Ni2+, Co2+
   enzyme: methylmalonyl-CoA epimerase, gene not recorded
7. (R)-methylmalonyl-CoA <=> succinyl-CoA (EC 5.4.99.2)
   enzyme: methylmalonyl-CoA mutase [Propionibacterium freudenreichii], encoded by mutA (P11652) + mutB (P11653); cofactors: adenosylcobalamin
   enzyme: methylmalonyl-CoA mutase [Chloroflexus aurantiacus], encoded by Caur_2509 (A9WI24) + Caur_2508 (A9WI23)
   enzyme: methylmalonyl-CoA mutase [Metallosphaera sedula], encoded by Msed_0638 (A4YEG1) + Msed_2055 (A4YIE3); cofactors: adenosylcobalamin
   enzyme: methylmalonyl-CoA mutase [Homo sapiens], encoded by MUT (P22033); cofactors: adenosylcobalamin; located in mitochondrion
   enzyme: methylmalonyl-CoA mutase [Cereibacter sphaeroides], encoded by mcmA (RHOS4_07790)
   enzyme: methylmalonyl-CoA mutase, gene not recorded (protein methylmalonyl-CoA mutase subunit); cofactors: adenosylcobalamin
   enzyme: methylmalonyl-CoA mutase, gene not recorded
   enzyme: methylmalonyl-CoA mutase [Escherichia coli], encoded by scpA (b2917); cofactors: adenosylcobalamin; inhibited by Mn2+, Zn2+; located in cytosol
8. succinyl-CoA + (S)-malate <=> succinate + (S)-malyl-CoA (EC 2.8.3.22)
   enzyme: succinyl CoA:L-malate CoA transferase [Chloroflexus aurantiacus], encoded by smtA (Caur_0179) + smtB (Caur_0178)
9. (S)-malyl-CoA <=> glyoxylate + acetyl-CoA (EC 4.1.3.24)
   enzyme: malyl coenzyme A lyase [Methylobacterium extorquens], encoded by mclA (P71503); activated by Mg2+ (allosteric); inhibited by (R)-malyl-CoA
   enzyme: L-malyl CoA lyase [Chloroflexus aurantiacus], encoded by mclA (Caur_0174); activated by Mg2+ (allosteric)
   enzyme: (S)-malyl-CoA lyase, gene not recorded (protein L-malyl-CoA/beta-methylmalyl-CoA lyase monomer)
   enzyme: malyl-CoA synthase [Haloarcula marismortui], encoded by ms (rrnAC1965); cofactors: Mg2+
   enzyme: (S)-malyl-CoA lyase [Haloarcula marismortui], encoded by mcl (rrnAC0690); cofactors: Mn2+
   enzyme: malyl-CoA lyase [Rhodobacter capsulatus], encoded by mcl1 (B6E2X2); activated by Mn2+ (allosteric)
   enzyme: malyl coenzyme A lyase [Cereibacter sphaeroides], encoded by mcl1
10. glyoxylate + propanoyl-CoA <=> (2R,3S)-β-methylmalyl-CoA (EC 4.1.3.24)
   enzyme: β-methylmalyl-CoA lyase [Rhodobacter capsulatus], encoded by mcl1 (B6E2X2)
   enzyme: β-methylmalyl-CoA lyase, gene not recorded (protein L-malyl-CoA/beta-methylmalyl-CoA lyase monomer)
   enzyme: β-methylmalyl CoA lyase [Chloroflexus aurantiacus], encoded by mclA (Caur_0174); activated by Mg2+ (allosteric)
   enzyme: β-methylmalyl-CoA lyase [Haloarcula marismortui], encoded by mcl (rrnAC0690); cofactors: Mn2+
   enzyme: beta-methylmalyl-CoA lyase [Cereibacter sphaeroides], encoded by mcl1
   follows step 4
11. (2R,3S)-β-methylmalyl-CoA <=> 2-methylfumaryl-CoA + H2O (EC 4.2.1.148)
   enzyme: mesaconyl-CoA hydratase [Cereibacter sphaeroides], encoded by mch (RHOS4_25880)
   enzyme: mesaconyl-CoA hydratase [Haloarcula marismortui], encoded by mch (rrnAC0688)
   enzyme: β-methylmalyl-CoA dehydratase [Chloroflexus aurantiacus], encoded by mch (Caur_0173)
12. 2-methylfumaryl-CoA <=> 3-methylfumaryl-CoA (EC 5.4.1.3)
   enzyme: mesaconyl-C1-CoA-C4-CoA transferase [Chloroflexus aurantiacus], encoded by mct (Caur_0175)
13. 3-methylfumaryl-CoA + H2O => (3S)-citramalyl-CoA (EC 4.2.1.153)
   enzyme: mesaconyl-C4-CoA hydratase [Chloroflexus aurantiacus], encoded by meh (Caur_0180)
14. (3S)-citramalyl-CoA => pyruvate + acetyl-CoA (EC 4.1.3.25)
   enzyme: (S)-citramalyl-CoA lyase [Chloroflexus aurantiacus], encoded by mclA (Caur_0174)
   enzyme: citramalyl-CoA lyase, gene not recorded (protein subunit of citramalyl-S-ACP lyase); cofactors: Mg2+
   enzyme: citramalyl-CoA lyase, gene not recorded
15. a [biotin carboxyl-carrier-protein dimer]-N6-biotinyl-L-lysine + hydrogencarbonate + ATP => phosphate + a [carboxyl-carrier protein dimer]-N6-carboxybiotinyl-L-lysine + ADP + H+ (EC 6.3.4.14)
   enzyme: biotin carboxylase [Arabidopsis thaliana], encoded by CAC2 (At5g35360)
   enzyme: biotin carboxylase [Homo sapiens], encoded by ACC1 (Q13085); located in cytoskeleton, cytosol, mitochondrion, cytoplasm, nucleolus
   enzyme: biotin carboxylase [Homo sapiens], encoded by ACC2 (O00763); located in membrane, mitochondrion, nucleus, cytoplasm
   enzyme: biotin carboxylase [Chloroflexus aurantiacus], encoded by accC (A9W9X0)
   enzyme: biotin carboxylase [Escherichia coli], encoded by accC (b3256); inhibited by phosphonoacetate (competitive), phosphonoacetate (noncompetitive), biotin (noncompetitive); located in cytosol
   enzyme: biotin carboxylase [Acidianus brierleyi], encoded by accB (Q877I4) + accC (Q877I5) + pccB (Q877I3)
   enzyme: biotin carboxylase [Metallosphaera sedula], encoded by Msed_1375 (A4YGI1) + Msed_0148 (A4YD23) + Msed_0147 (A4YD22)
   follows step 16
16. acetyl-CoA + a [carboxyl-carrier protein dimer]-N6-carboxybiotinyl-L-lysine => malonyl-CoA + a [biotin carboxyl-carrier-protein dimer]-N6-biotinyl-L-lysine (EC 2.1.3.15)
   enzyme: acetyl-CoA carboxylase [Arabidopsis thaliana], encoded by ACCD (AtCg00500) + CAC3 (At2g38040); located in chloroplast
   enzyme: biotin carboxylase [Homo sapiens], encoded by ACC2 (O00763); located in membrane, mitochondrion, nucleus, cytoplasm
   enzyme: acetyl/propionyl-coa carboxylase alpha chain [Mycobacterium tuberculosis], encoded by accD6 (Rv2247) + accA3 (Rv3285)
   enzyme: acetyl-CoA carboxyltransferase [Chloroflexus aurantiacus], encoded by accD (Caur_1648) + accA (A9WBQ8)
   enzyme: acetyl-CoA carboxylase [Homo sapiens], encoded by ACC1 (Q13085); located in cytoskeleton, cytosol, mitochondrion, cytoplasm, nucleolus
   enzyme: acetyl CoA carboxytransferase [Acidianus brierleyi], encoded by accB (Q877I4) + accC (Q877I5) + pccB (Q877I3); activated by Mg2+ (allosteric); inhibited by (R)-methylmalonyl-CoA, succinyl-CoA, coenzyme A, malonyl-CoA
   enzyme: acetyl-CoA carboxyltransferase [Escherichia coli], encoded by accA (b0185) + accD (b2316); inhibited by dethiobiotin (noncompetitive), an acyl-[acyl-carrier protein], moiramide B (competitive), a pyrrolidine dione; located in cytosol
   enzyme: acetyl-CoA carboxytransferase [Metallosphaera sedula], encoded by Msed_1375 (A4YGI1) + Msed_0148 (A4YD23) + Msed_0147 (A4YD22)
   follows step 9, 14
17. malonyl-CoA + NADPH + H+ <=> 3-oxopropanoate + coenzyme A + NADP+ (EC 1.2.1.75)
   enzyme: malonyl-CoA reductase [Sulfolobus tokodaii], encoded by mcr (STK_21710); activated by Mg2+ (allosteric), dithioerythritol (allosteric); inhibited by iodoacetamide
   enzyme: malonate semialdehyde:NADP+ oxidoreductase (malonate semialdehyde-forming) [Chloroflexus aurantiacus], encoded by mcr (A9WIU3); activated by Ca2+ (allosteric), Fe2+ (allosteric), Mg2+ (allosteric)
   enzyme: malonyl-coenzyme A reductase [Metallosphaera sedula], encoded by Msed_0709
18. hydrogencarbonate + H+ <=> CO2 + H2O (EC 4.2.1.1)
   enzyme: β-carbonic anhydrase [Flaveria bidentis], encoded by CA3 (Q84Y09); cofactors: Zn2+
   enzyme: carbonic anhydrase [Methanothermobacter thermautotrophicus], encoded by cab (Q50565); cofactors: Zn2+
   enzyme: carbonic anhydrase [Escherichia coli], encoded by can (b0126); cofactors: Zn2+; located in cytosol
   enzyme: carbonate dehydratase [Arabidopsis thaliana], encoded by CA1 (At3g01500); located in chloroplast
   enzyme: carbonic anhydrase [Homo sapiens], encoded by CA1 (P00915); located in extracellular space, cytoplasm
   enzyme: carbonic anhydrase [Escherichia coli], encoded by cynT (b0339); cofactors: Zn2+; inhibited by acetazolamide, cyanate; located in cytosol
   enzyme: carbonate dehydratase [Zea mays], encoded by CA2
   enzyme: carbonate dehydratase [Parasynechococcus marenigrum WH 8102], encoded by ndhA (SYNW2274), ndhB (SYNW1873), ndhC (SYNW0207), ndhE (Q7U405), ndhH (SYNW2299), ndhI (SYNW2273), ndhJ (SYNW0209), ndhK (SYNW0208), ndhL (SYNW1521), ndhM (SYNW2258), ndhN (SYNW2066); located in thylakoid membrane
   enzyme: carbonate dehydratase [Parasynechococcus marenigrum WH 8102], encoded by ndhG (Q7U404); located in inner membrane (sensu Gram-negative Bacteria)
   enzyme: carbonate dehydratase [Parasynechococcus marenigrum WH 8102], encoded by ndhO (SYNW2219); located in thylakoid membrane, inner membrane (sensu Gram-negative Bacteria)
   enzyme: carbonate dehydratase [Parasynechococcus marenigrum WH 8102], encoded by ndhD4 (Q7U5J4), ndhF4 (Q7U5J3); located in membrane
   enzyme: carbonate dehydratase [Parasynechococcus marenigrum WH 8102], encoded by cupB (Q7U5J5)

Genes (79): rutE, ydfG, Msed_1993, mcr, pydE, Msed_1456, pcs, FOX2, Msed_2001, acr, yhdH, Msed_1375, Msed_0148, Msed_0147, pccA, pccB, Caur_3435, Caur_2034, PCCA, Pcca, Pccb, accB, accC, PCCB, mcee, epi, MCEE, GI:18042134, Msed_0639, mutA, mutB, Caur_2509, Caur_2508, Msed_0638, Msed_2055, MUT, mcmA, scpA, smtA, smtB, mclA, ms, mcl, mcl1, mch, mct, meh, CAC2, ACC1, ACC2, ACCD, CAC3, accD6, accA3, accD, accA, Msed_0709, CA3, cab, can, CA1, cynT, CA2, ndhA, ndhB, ndhC, ndhE, ndhG, ndhH, ndhI, ndhJ, ndhK, ndhL, ndhM, ndhN, ndhO, ndhD4, ndhF4, cupB

The pathway described above is: superpathway of the 3-hydroxypropanoate cycle

Identifier: PWY-7024
Synonyms: superpathway of the 3-hydroxypropionate cycle
Pathway class: Autotrophic CO2 Fixation
Sub-pathways: propanoyl CoA degradation I; 3-hydroxypropanoate cycle; glyoxylate assimilation
Expected taxonomic range: Chloroflexi
